(Z,S)-jasmololone (cpd38490) in ModelSEED biochemistry

formula C11H16O2, charge 0; SMILES CC/C=C\CC1=C(C)[C@@H](O)CC1=O; InChIKey SVRKACAGHUZSGU-LWTINBJPSA-N

Synonyms: (4S)-4-hydroxy-3-methyl-2-[(2Z)-pent-2-en-1-yl]cyclopent-2-en-1-one

ChEBI 143951

Consumed in:
- (1R,3R)-chrysanthemoyl CoA + (Z,S)-jasmololone <=> CoA + Jasmolin I (rxn54924)
- (Z,S)-jasmololone + (1R,3R)-pyrethroyl-CoA <=> CoA + Jasmolin II (rxn54926)